Curated chemical-gene interactions, Comparative Toxicogenomics Database
Organism: Homo sapiens

Interactions in context:
- the compound inhibits the reaction [[Lipopolysaccharides co-treated with IFNG protein] results in increased expression of PARP1 protein] (PMID 23011206)
- the compound promotes the reaction [ovatodiolide results in increased cleavage of PARP1 protein] (PMID 38000454)
- the compound inhibits the reaction [ovatodiolide results in increased expression of SQSTM1 protein] (PMID 38000454)

Effects on cell and tissue processes:
- the compound promotes the reaction [ovatodiolide results in increased apoptotic process], in K562 Cells (PMID 38000454)
- the compound inhibits the reaction [[Lipopolysaccharides co-treated with IFNG protein] results in increased cellular nitrogen compound metabolic process], in Microglia, Cell Line, Tumor (PMID 23011206)
- the compound inhibits the reaction [[[Lipopolysaccharides co-treated with IFNG protein] results in increased cellular nitrogen compound metabolic process] which results in increased abundance of Nitrites], in Microglia, Cell Line, Tumor (PMID 23011206)
- the compound inhibits the reaction [[Lipopolysaccharides co-treated with IFNG protein] results in increased negative regulation of cell population proliferation], in Microglia, Cell Line, Tumor (PMID 23011206)
- the compound inhibits the reaction [[Lipopolysaccharides co-treated with IFNG protein] results in increased positive regulation of cytolysis], in Microglia, Cell Line, Tumor (PMID 23011206)
- [ochratoxin A affects regulation of cellular metabolic process] which results in increased abundance of the compound, in Kidney Tubules, Proximal, Cell Line (PMID 30559759)

Compound: Trehalose (MeSH D014199)
